MNXR154982: Excretion of 3-Hydroxy Tetradecenoyl-7-Carnitine

Reaction: 3-Hydroxy Tetradecenoyl-7-Carnitine (MNXM1091937) [side 1] = 3-Hydroxy Tetradecenoyl-7-Carnitine (MNXM1091937) [side 2]
Mass and charge balanced. Transport between compartments.
Compounds:
- 3-Hydroxy Tetradecenoyl-7-Carnitine (MNXM1091937; biggM:3tetd7ecoacrn)

The same reaction in each source database:
- BiGG C141OHe (Excretion of 3-Hydroxy Tetradecenoyl-7-Carnitine): 3-Hydroxy Tetradecenoyl-7-Carnitine [extracellular] = 3-Hydroxy Tetradecenoyl-7-Carnitine [cytosol]
- BiGG EX_3tetd7ecoacrn_e (Exchange of 3-Hydroxy Tetradecenoyl-7-Carnitine): 3-Hydroxy Tetradecenoyl-7-Carnitine [model boundary] = 3-Hydroxy Tetradecenoyl-7-Carnitine [extracellular]
